Ortholog: deoxyaspergillic acid monooxygenase
KEGG ortholog K23632
Symbol: ASAD
EC: 1.-.-.-

## Functional classification
* KEGG Orthology (KO) > Not Included in Pathway or Brite > Unclassified: metabolism > Enzymes with EC numbers

## Cross-references
* COG: COG2124

## References
* Lebar MD et al. Identification and functional analysis of the aspergillic acid gene cluster in Aspergillus flavus. Fungal Genet Biol 116:14-23 (2018) PMID:29674152
